27-hydroxycholesterol
Rattus norvegicus, Comparative Toxicogenomics Database, MeSH C076996

27-hydroxycholesterol results in decreased expression of protein:
- Hmgcr, Ldlr, Srebf1 (PMID 28167099)
- Arc, Grin1 (PMID 18503570)

27-hydroxycholesterol results in increased expression of mRNA:
- Abca1, Apoe, Nr1h3, Pparg (PMID 28167099)

27-hydroxycholesterol results in increased expression of protein:
- Abca1, Apoe, Nr1h3, Pparg (PMID 28167099)

27-hydroxycholesterol results in decreased expression of mRNA:
- Hmgcr, Ldlr, Srebf1 (PMID 28167099)

27-hydroxycholesterol results in decreased activity of protein:
- Hmgcr (PMID 7749852)
- Src (PMID 18503570)

27-hydroxycholesterol results in decreased phosphorylation of protein:
- Grin2a (PMID 18503570)

Interactions in context:
- [CYP27A1 protein results in increased metabolism of Cholesterol] which results in increased chemical synthesis of 27-hydroxycholesterol (PMID 8496670)
- CYP7A1 protein results in increased metabolism of 27-hydroxycholesterol (PMID 10882719)
- STAR protein results in increased abundance of 27-hydroxycholesterol (PMID 12368294)

Effects on cell and tissue processes:
- 27-hydroxycholesterol results in increased apoptotic process, in Brain, Cell Line, Tumor (PMID 28167099)
- 27-hydroxycholesterol results in increased cellular senescence, in PC12 Cells (PMID 28739487)
- 27-hydroxycholesterol results in decreased cholesterol biosynthetic process, in Brain, Cell Line, Tumor (PMID 28167099)
